Gluconeogenesis in Vibrio atlanticus (strain LGP32) (Vibrio splendidus (strain Mel32))

Class: Carbohydrate biosynthesis

Member: Fructose-1,6-bisphosphatase class 1, gene fbp (VS_2771), UniProt B7VKW7, EC 3.1.3.11
  beta-D-fructose 1,6-bisphosphate + H2O = beta-D-fructose 6-phosphate + phosphate [RHEA:11064]
  Cofactors: Mg(2+)
  Location: Cytoplasm
  Evidence for the pathway: by sequence model
Member: Phosphoenolpyruvate carboxykinase (ATP), gene pckA (VS_0131), UniProt B7VHF2, EC 4.1.1.49
  oxaloacetate + ATP = phosphoenolpyruvate + ADP + CO2 [RHEA:18617]
  Cofactors: Mn(2+)
  Location: Cytoplasm
  Function: Involved in the gluconeogenesis. Catalyzes the conversion of oxaloacetate (OAA) to phosphoenolpyruvate (PEP) through direct phosphoryl transfer between the nucleoside triphosphate and OAA.
  Evidence for the pathway: by sequence model
Member: Glucose-6-phosphate isomerase, gene pgi (VS_0288), UniProt B7VI73, EC 5.3.1.9
  alpha-D-glucose 6-phosphate = beta-D-fructose 6-phosphate [RHEA:11816]
  Location: Cytoplasm
  Function: Catalyzes the reversible isomerization of glucose-6-phosphate to fructose-6-phosphate.
  Evidence for the pathway: by sequence model
